EC 2.6.1.52, phosphoserine transaminase (SABIO-RK enzyme)
Other names: PdxC; SerC; 3PHP transaminase; O-phospho-L-serine:2-oxoglutarate aminotransferase; PSAT; phosphoserine aminotransferase; 3-phosphoserine aminotransferase; hydroxypyruvic phosphate-glutamic transaminase; L-phosphoserine aminotransferase; phosphohydroxypyruvate transaminase; phosphohydroxypyruvic-glutamic transaminase; 3-O-phospho-L-serine:2-oxoglutarate aminotransferase
Class: Transferases > Transferring nitrogenous groups > Transaminases (aminotransferases)

Reactions measured:
- 2-Oxoglutarate + O-Phospho-L-serine <-> L-Glutamate + 3-Phosphohydroxypyruvate
- 2-Oxoglutarate + O-Phospho-4-hydroxy-L-threonine <-> L-Glutamate + 2-Oxo-3-hydroxy-4-phosphobutanoate